# Encorafenib (JAN/USAN/INN)
KEGG drug D11053
Also called: Braftovi (TN)

[Properties]
* Formula: C22H27ClFN7O4S
* Exact mass: 539.1518
* Mol weight: 540.01

[Efficacy]
* Antineoplastic, BRAF kinase inhibitor

[Diseases]
* Melanoma (BRAF mutation positive)
* Colorectal cancer (BRAF mutation positive)

[Targets]
* BRAF* [HSA_VAR:673v1]

[Pathways of the targets]
* MAPK signaling pathway (hsa04010)
* ErbB signaling pathway (hsa04012)
* Pathways in cancer (hsa05200)
* Colorectal cancer (hsa05210)
* Thyroid cancer (hsa05216)
* Melanoma (hsa05218)

[Networks]
* Melanoma (nt06268)
* Thyroid cancer (nt06274)

[Metabolism]
* Enzyme: CYP3A4

[Class]
* Antineoplastic
* DG03159  BRAF inhibitor
* Metabolizing enzyme substrate
* DG01633  CYP3A/CYP3A4 substrate
* DG02913  CYP3A4 substrate

[Classification]
* Anatomical Therapeutic Chemical (ATC) classification > L ANTINEOPLASTIC AND IMMUNOMODULATING AGENTS > L01 ANTINEOPLASTIC AGENTS > L01E PROTEIN KINASE INHIBITORS > L01EC B-Raf serine-threonine kinase (BRAF) inhibitors > L01EC03 Encorafenib
* USP drug classification > Antineoplastics > Molecular Target Inhibitors > Multitargeted Kinase Inhibitors, BRAF > Encorafenib
* Therapeutic category of drugs in Japan > 4  Agents affecting cellular function > 42  Antineoplastics > 429  Miscellaneous > 4291  Other Antitumors
* Drug groups > Antineoplastic > DG03159  BRAF inhibitor
* Drug groups > Metabolizing enzyme substrate > DG01633  CYP3A/CYP3A4 substrate > DG02913  CYP3A4 substrate
* Target-based classification of drugs > Protein kinases > Serine/threonine kinases > TKL group > BRAF* [HSA_VAR:673v1]
* New drug approvals in the USA [br08319.html] > New molecular entities and new therapeutic biological products
* New drug approvals in Europe [br08329.html] > European public assessment reports (EPAR) authorised medicine
* New drug approvals in Japan [br08318.html] > Drugs with new active ingredients
* New drug approvals in the USA, Europe and Japan [br08328.html] > Approval dates by FDA, EMA and PMDA
* Drug metabolizing enzymes and transporters [br08309.html] > Drug metabolizing enzymes
* Pharmacogenomic biomarkers [br08341.html] > Somatic variations in targeted cancer therapies

[Comment]
* Therapeutic category: 4291
* ATC code: L01EC03
* Product: D11053<JP/US>

[Cross-references]
* PubChem: 363669766
